Curated chemical-gene interactions, Comparative Toxicogenomics Database (part 8 of 24)
Organism: Homo sapiens

- [NOG protein co-treated with the compound co-treated with dorsomorphin co-treated with 4-(5-benzo(1,3)dioxol-5-yl-4-pyridin-2-yl-1H-imidazol-2-yl)benzamide] results in decreased expression of ESRG mRNA (PMID 27188386)
- [NOG protein co-treated with the compound co-treated with dorsomorphin co-treated with 4-(5-benzo(1,3)dioxol-5-yl-4-pyridin-2-yl-1H-imidazol-2-yl)benzamide] results in increased expression of ESRP2 mRNA (PMID 27188386)
- [NOG protein co-treated with the compound co-treated with dorsomorphin co-treated with 4-(5-benzo(1,3)dioxol-5-yl-4-pyridin-2-yl-1H-imidazol-2-yl)benzamide] results in increased expression of ESRRG mRNA (PMID 27188386)
- [NOG protein co-treated with the compound co-treated with dorsomorphin co-treated with 4-(5-benzo(1,3)dioxol-5-yl-4-pyridin-2-yl-1H-imidazol-2-yl)benzamide] results in increased expression of ESYT2 mRNA (PMID 27188386)
- [NOG protein co-treated with the compound co-treated with dorsomorphin co-treated with 4-(5-benzo(1,3)dioxol-5-yl-4-pyridin-2-yl-1H-imidazol-2-yl)benzamide] results in decreased expression of ETFBKMT mRNA (PMID 27188386)
- [NOG protein co-treated with the compound co-treated with dorsomorphin co-treated with 4-(5-benzo(1,3)dioxol-5-yl-4-pyridin-2-yl-1H-imidazol-2-yl)benzamide] results in increased expression of ETFDH mRNA (PMID 27188386)
- [NOG protein co-treated with the compound co-treated with dorsomorphin co-treated with 4-(5-benzo(1,3)dioxol-5-yl-4-pyridin-2-yl-1H-imidazol-2-yl)benzamide] results in increased expression of ETNK1 mRNA (PMID 27188386)
- [NOG protein co-treated with the compound co-treated with dorsomorphin co-treated with 4-(5-benzo(1,3)dioxol-5-yl-4-pyridin-2-yl-1H-imidazol-2-yl)benzamide] results in increased expression of ETS1 mRNA (PMID 27188386)
- [NOG protein co-treated with the compound co-treated with dorsomorphin co-treated with 4-(5-benzo(1,3)dioxol-5-yl-4-pyridin-2-yl-1H-imidazol-2-yl)benzamide] results in decreased expression of ETV1 mRNA (PMID 27188386)
- [NOG protein co-treated with the compound co-treated with dorsomorphin co-treated with 4-(5-benzo(1,3)dioxol-5-yl-4-pyridin-2-yl-1H-imidazol-2-yl)benzamide] results in increased expression of EVA1B mRNA (PMID 27188386)
- [NOG protein co-treated with the compound co-treated with dorsomorphin co-treated with 4-(5-benzo(1,3)dioxol-5-yl-4-pyridin-2-yl-1H-imidazol-2-yl)benzamide] results in decreased expression of EVC2 mRNA (PMID 27188386)
- [NOG protein co-treated with the compound co-treated with dorsomorphin co-treated with 4-(5-benzo(1,3)dioxol-5-yl-4-pyridin-2-yl-1H-imidazol-2-yl)benzamide] results in decreased expression of EVL mRNA (PMID 27188386)
- [NOG protein co-treated with the compound co-treated with dorsomorphin co-treated with 4-(5-benzo(1,3)dioxol-5-yl-4-pyridin-2-yl-1H-imidazol-2-yl)benzamide] results in decreased expression of EXD3 mRNA (PMID 27188386)
- [NOG protein co-treated with the compound co-treated with dorsomorphin co-treated with 4-(5-benzo(1,3)dioxol-5-yl-4-pyridin-2-yl-1H-imidazol-2-yl)benzamide] results in increased expression of EXPH5 mRNA (PMID 27188386)
- [NOG protein co-treated with the compound co-treated with dorsomorphin co-treated with 4-(5-benzo(1,3)dioxol-5-yl-4-pyridin-2-yl-1H-imidazol-2-yl)benzamide] results in decreased expression of EYA2 mRNA (PMID 27188386)
- [NOG protein co-treated with the compound co-treated with dorsomorphin co-treated with 4-(5-benzo(1,3)dioxol-5-yl-4-pyridin-2-yl-1H-imidazol-2-yl)benzamide] results in decreased expression of EYA3 mRNA (PMID 27188386)
- [NOG protein co-treated with the compound co-treated with dorsomorphin co-treated with 4-(5-benzo(1,3)dioxol-5-yl-4-pyridin-2-yl-1H-imidazol-2-yl)benzamide] results in decreased expression of EZH1 mRNA (PMID 27188386)
- [NOG protein co-treated with the compound co-treated with dorsomorphin co-treated with 4-(5-benzo(1,3)dioxol-5-yl-4-pyridin-2-yl-1H-imidazol-2-yl)benzamide] results in increased expression of EZR mRNA (PMID 27188386)
- [NOG protein co-treated with the compound co-treated with dorsomorphin co-treated with 4-(5-benzo(1,3)dioxol-5-yl-4-pyridin-2-yl-1H-imidazol-2-yl)benzamide] results in increased expression of F13A1 mRNA (PMID 27188386)
- [NOG protein co-treated with the compound co-treated with dorsomorphin co-treated with 4-(5-benzo(1,3)dioxol-5-yl-4-pyridin-2-yl-1H-imidazol-2-yl)benzamide] results in increased expression of F2RL1 mRNA (PMID 27188386)
- [NOG protein co-treated with the compound co-treated with dorsomorphin co-treated with 4-(5-benzo(1,3)dioxol-5-yl-4-pyridin-2-yl-1H-imidazol-2-yl)benzamide] results in increased expression of F2RL2 mRNA (PMID 27188386)
- [NOG protein co-treated with the compound co-treated with dorsomorphin co-treated with 4-(5-benzo(1,3)dioxol-5-yl-4-pyridin-2-yl-1H-imidazol-2-yl)benzamide] results in increased expression of F3 mRNA (PMID 27188386)
- [NOG protein co-treated with the compound co-treated with dorsomorphin co-treated with 4-(5-benzo(1,3)dioxol-5-yl-4-pyridin-2-yl-1H-imidazol-2-yl)benzamide] results in increased expression of F5 mRNA (PMID 27188386)
- [NOG protein co-treated with the compound co-treated with dorsomorphin co-treated with 4-(5-benzo(1,3)dioxol-5-yl-4-pyridin-2-yl-1H-imidazol-2-yl)benzamide] results in decreased expression of FABP7 mRNA (PMID 27188386)
- [NOG protein co-treated with the compound co-treated with dorsomorphin co-treated with 4-(5-benzo(1,3)dioxol-5-yl-4-pyridin-2-yl-1H-imidazol-2-yl)benzamide] results in decreased expression of FAM107A mRNA (PMID 27188386)
- [NOG protein co-treated with the compound co-treated with dorsomorphin co-treated with 4-(5-benzo(1,3)dioxol-5-yl-4-pyridin-2-yl-1H-imidazol-2-yl)benzamide] results in increased expression of FAM110B mRNA (PMID 27188386)
- [NOG protein co-treated with the compound co-treated with dorsomorphin co-treated with 4-(5-benzo(1,3)dioxol-5-yl-4-pyridin-2-yl-1H-imidazol-2-yl)benzamide] results in increased expression of FAM110C mRNA (PMID 27188386)
- [NOG protein co-treated with the compound co-treated with dorsomorphin co-treated with 4-(5-benzo(1,3)dioxol-5-yl-4-pyridin-2-yl-1H-imidazol-2-yl)benzamide] results in increased expression of FAM114A1 mRNA (PMID 27188386)
- [NOG protein co-treated with the compound co-treated with dorsomorphin co-treated with 4-(5-benzo(1,3)dioxol-5-yl-4-pyridin-2-yl-1H-imidazol-2-yl)benzamide] results in decreased expression of FAM117A mRNA (PMID 27188386)
- [NOG protein co-treated with the compound co-treated with dorsomorphin co-treated with 4-(5-benzo(1,3)dioxol-5-yl-4-pyridin-2-yl-1H-imidazol-2-yl)benzamide] results in decreased expression of FAM117B mRNA (PMID 27188386)
- [NOG protein co-treated with the compound co-treated with dorsomorphin co-treated with 4-(5-benzo(1,3)dioxol-5-yl-4-pyridin-2-yl-1H-imidazol-2-yl)benzamide] results in decreased expression of FAM124A mRNA (PMID 27188386)
- [NOG protein co-treated with the compound co-treated with dorsomorphin co-treated with 4-(5-benzo(1,3)dioxol-5-yl-4-pyridin-2-yl-1H-imidazol-2-yl)benzamide] results in decreased expression of FAM131B mRNA (PMID 27188386)
- [NOG protein co-treated with the compound co-treated with dorsomorphin co-treated with 4-(5-benzo(1,3)dioxol-5-yl-4-pyridin-2-yl-1H-imidazol-2-yl)benzamide] results in increased expression of FAM13C mRNA (PMID 27188386)
- [NOG protein co-treated with the compound co-treated with dorsomorphin co-treated with 4-(5-benzo(1,3)dioxol-5-yl-4-pyridin-2-yl-1H-imidazol-2-yl)benzamide] results in decreased expression of FAM168A mRNA (PMID 27188386)
- [NOG protein co-treated with the compound co-treated with dorsomorphin co-treated with 4-(5-benzo(1,3)dioxol-5-yl-4-pyridin-2-yl-1H-imidazol-2-yl)benzamide] results in increased expression of FAM169A mRNA (PMID 27188386)
- [NOG protein co-treated with the compound co-treated with dorsomorphin co-treated with 4-(5-benzo(1,3)dioxol-5-yl-4-pyridin-2-yl-1H-imidazol-2-yl)benzamide] results in increased expression of FAM181B mRNA (PMID 27188386)
- [NOG protein co-treated with the compound co-treated with dorsomorphin co-treated with 4-(5-benzo(1,3)dioxol-5-yl-4-pyridin-2-yl-1H-imidazol-2-yl)benzamide] results in increased expression of FAM200B mRNA (PMID 27188386)
- [NOG protein co-treated with the compound co-treated with dorsomorphin co-treated with 4-(5-benzo(1,3)dioxol-5-yl-4-pyridin-2-yl-1H-imidazol-2-yl)benzamide] results in decreased expression of FAM200C mRNA (PMID 27188386)
- [NOG protein co-treated with the compound co-treated with dorsomorphin co-treated with 4-(5-benzo(1,3)dioxol-5-yl-4-pyridin-2-yl-1H-imidazol-2-yl)benzamide] results in decreased expression of FAM204A mRNA (PMID 27188386)
- [NOG protein co-treated with the compound co-treated with dorsomorphin co-treated with 4-(5-benzo(1,3)dioxol-5-yl-4-pyridin-2-yl-1H-imidazol-2-yl)benzamide] results in decreased expression of FAM20C mRNA (PMID 27188386)
- [NOG protein co-treated with the compound co-treated with dorsomorphin co-treated with 4-(5-benzo(1,3)dioxol-5-yl-4-pyridin-2-yl-1H-imidazol-2-yl)benzamide] results in increased expression of FAM210B mRNA (PMID 27188386)
- [NOG protein co-treated with the compound co-treated with dorsomorphin co-treated with 4-(5-benzo(1,3)dioxol-5-yl-4-pyridin-2-yl-1H-imidazol-2-yl)benzamide] results in decreased expression of FAM216A mRNA (PMID 27188386)
- [NOG protein co-treated with the compound co-treated with dorsomorphin co-treated with 4-(5-benzo(1,3)dioxol-5-yl-4-pyridin-2-yl-1H-imidazol-2-yl)benzamide] results in increased expression of FAM219A mRNA (PMID 27188386)
- [NOG protein co-treated with the compound co-treated with dorsomorphin co-treated with 4-(5-benzo(1,3)dioxol-5-yl-4-pyridin-2-yl-1H-imidazol-2-yl)benzamide] results in decreased expression of FAM222A mRNA (PMID 27188386)
- [NOG protein co-treated with the compound co-treated with dorsomorphin co-treated with 4-(5-benzo(1,3)dioxol-5-yl-4-pyridin-2-yl-1H-imidazol-2-yl)benzamide] results in decreased expression of FAM226B mRNA (PMID 27188386)
- [NOG protein co-treated with the compound co-treated with dorsomorphin co-treated with 4-(5-benzo(1,3)dioxol-5-yl-4-pyridin-2-yl-1H-imidazol-2-yl)benzamide] results in decreased expression of FAM227B mRNA (PMID 27188386)
- [NOG protein co-treated with the compound co-treated with dorsomorphin co-treated with 4-(5-benzo(1,3)dioxol-5-yl-4-pyridin-2-yl-1H-imidazol-2-yl)benzamide] results in increased expression of FAM241A mRNA (PMID 27188386)
- [NOG protein co-treated with the compound co-treated with dorsomorphin co-treated with 4-(5-benzo(1,3)dioxol-5-yl-4-pyridin-2-yl-1H-imidazol-2-yl)benzamide] results in increased expression of FAM43A mRNA (PMID 27188386)
- [NOG protein co-treated with the compound co-treated with dorsomorphin co-treated with 4-(5-benzo(1,3)dioxol-5-yl-4-pyridin-2-yl-1H-imidazol-2-yl)benzamide] results in decreased expression of FAM83D mRNA (PMID 27188386)
- [NOG protein co-treated with the compound co-treated with dorsomorphin co-treated with 4-(5-benzo(1,3)dioxol-5-yl-4-pyridin-2-yl-1H-imidazol-2-yl)benzamide] results in increased expression of FAM89A mRNA (PMID 27188386)
- [NOG protein co-treated with the compound co-treated with dorsomorphin co-treated with 4-(5-benzo(1,3)dioxol-5-yl-4-pyridin-2-yl-1H-imidazol-2-yl)benzamide] results in decreased expression of FAR2P2 mRNA (PMID 27188386)
- [NOG protein co-treated with the compound co-treated with dorsomorphin co-treated with 4-(5-benzo(1,3)dioxol-5-yl-4-pyridin-2-yl-1H-imidazol-2-yl)benzamide] results in increased expression of FAS mRNA (PMID 27188386)
- [NOG protein co-treated with the compound co-treated with dorsomorphin co-treated with 4-(5-benzo(1,3)dioxol-5-yl-4-pyridin-2-yl-1H-imidazol-2-yl)benzamide] results in increased expression of FBLIM1 mRNA (PMID 27188386)
- [NOG protein co-treated with the compound co-treated with dorsomorphin co-treated with 4-(5-benzo(1,3)dioxol-5-yl-4-pyridin-2-yl-1H-imidazol-2-yl)benzamide] results in decreased expression of FBLN1 mRNA (PMID 27188386)
- [NOG protein co-treated with the compound co-treated with dorsomorphin co-treated with 4-(5-benzo(1,3)dioxol-5-yl-4-pyridin-2-yl-1H-imidazol-2-yl)benzamide] results in decreased expression of FBLN2 mRNA (PMID 27188386)
- [NOG protein co-treated with the compound co-treated with dorsomorphin co-treated with 4-(5-benzo(1,3)dioxol-5-yl-4-pyridin-2-yl-1H-imidazol-2-yl)benzamide] results in increased expression of FBLN5 mRNA (PMID 27188386)
- [NOG protein co-treated with the compound co-treated with dorsomorphin co-treated with 4-(5-benzo(1,3)dioxol-5-yl-4-pyridin-2-yl-1H-imidazol-2-yl)benzamide] results in decreased expression of FBLN7 mRNA (PMID 27188386)
- [NOG protein co-treated with the compound co-treated with dorsomorphin co-treated with 4-(5-benzo(1,3)dioxol-5-yl-4-pyridin-2-yl-1H-imidazol-2-yl)benzamide] results in increased expression of FBN1 mRNA (PMID 27188386)
- [NOG protein co-treated with the compound co-treated with dorsomorphin co-treated with 4-(5-benzo(1,3)dioxol-5-yl-4-pyridin-2-yl-1H-imidazol-2-yl)benzamide] results in increased expression of FBN2 mRNA (PMID 27188386)
- [NOG protein co-treated with the compound co-treated with dorsomorphin co-treated with 4-(5-benzo(1,3)dioxol-5-yl-4-pyridin-2-yl-1H-imidazol-2-yl)benzamide] results in decreased expression of FBN3 mRNA (PMID 27188386)
- [NOG protein co-treated with the compound co-treated with dorsomorphin co-treated with 4-(5-benzo(1,3)dioxol-5-yl-4-pyridin-2-yl-1H-imidazol-2-yl)benzamide] results in decreased expression of FBXL13 mRNA (PMID 27188386)
- [NOG protein co-treated with the compound co-treated with dorsomorphin co-treated with 4-(5-benzo(1,3)dioxol-5-yl-4-pyridin-2-yl-1H-imidazol-2-yl)benzamide] results in decreased expression of FBXL14 mRNA (PMID 27188386)
- [NOG protein co-treated with the compound co-treated with dorsomorphin co-treated with 4-(5-benzo(1,3)dioxol-5-yl-4-pyridin-2-yl-1H-imidazol-2-yl)benzamide] results in increased expression of FBXL17 mRNA (PMID 27188386)
- [NOG protein co-treated with the compound co-treated with dorsomorphin co-treated with 4-(5-benzo(1,3)dioxol-5-yl-4-pyridin-2-yl-1H-imidazol-2-yl)benzamide] results in decreased expression of FBXL20 mRNA (PMID 27188386)
- [NOG protein co-treated with the compound co-treated with dorsomorphin co-treated with 4-(5-benzo(1,3)dioxol-5-yl-4-pyridin-2-yl-1H-imidazol-2-yl)benzamide] results in decreased expression of FBXO16 mRNA (PMID 27188386)
- [NOG protein co-treated with the compound co-treated with dorsomorphin co-treated with 4-(5-benzo(1,3)dioxol-5-yl-4-pyridin-2-yl-1H-imidazol-2-yl)benzamide] results in decreased expression of FBXO31 mRNA (PMID 27188386)
- [NOG protein co-treated with the compound co-treated with dorsomorphin co-treated with 4-(5-benzo(1,3)dioxol-5-yl-4-pyridin-2-yl-1H-imidazol-2-yl)benzamide] results in decreased expression of FBXO5 mRNA (PMID 27188386)
- [NOG protein co-treated with the compound co-treated with dorsomorphin co-treated with 4-(5-benzo(1,3)dioxol-5-yl-4-pyridin-2-yl-1H-imidazol-2-yl)benzamide] affects the expression of FBXO9 mRNA (PMID 27188386)
- [NOG protein co-treated with the compound co-treated with dorsomorphin co-treated with 4-(5-benzo(1,3)dioxol-5-yl-4-pyridin-2-yl-1H-imidazol-2-yl)benzamide] results in decreased expression of FBXW4 mRNA (PMID 27188386)
- [NOG protein co-treated with the compound co-treated with dorsomorphin co-treated with 4-(5-benzo(1,3)dioxol-5-yl-4-pyridin-2-yl-1H-imidazol-2-yl)benzamide] results in decreased expression of FCF1 mRNA (PMID 27188386)
- [NOG protein co-treated with the compound co-treated with dorsomorphin co-treated with 4-(5-benzo(1,3)dioxol-5-yl-4-pyridin-2-yl-1H-imidazol-2-yl)benzamide] results in decreased expression of FCHSD2 mRNA (PMID 27188386)
- [NOG protein co-treated with the compound co-treated with dorsomorphin co-treated with 4-(5-benzo(1,3)dioxol-5-yl-4-pyridin-2-yl-1H-imidazol-2-yl)benzamide] results in decreased expression of FDFT1 mRNA (PMID 27188386)
- [NOG protein co-treated with the compound co-treated with dorsomorphin co-treated with 4-(5-benzo(1,3)dioxol-5-yl-4-pyridin-2-yl-1H-imidazol-2-yl)benzamide] results in increased expression of FECH mRNA (PMID 27188386)
- [NOG protein co-treated with the compound co-treated with dorsomorphin co-treated with 4-(5-benzo(1,3)dioxol-5-yl-4-pyridin-2-yl-1H-imidazol-2-yl)benzamide] results in increased expression of FER mRNA (PMID 27188386)
- [NOG protein co-treated with the compound co-treated with dorsomorphin co-treated with 4-(5-benzo(1,3)dioxol-5-yl-4-pyridin-2-yl-1H-imidazol-2-yl)benzamide] results in increased expression of FERMT1 mRNA (PMID 27188386)
- [NOG protein co-treated with the compound co-treated with dorsomorphin co-treated with 4-(5-benzo(1,3)dioxol-5-yl-4-pyridin-2-yl-1H-imidazol-2-yl)benzamide] results in decreased expression of FEZ1 mRNA (PMID 27188386)
- [NOG protein co-treated with the compound co-treated with dorsomorphin co-treated with 4-(5-benzo(1,3)dioxol-5-yl-4-pyridin-2-yl-1H-imidazol-2-yl)benzamide] results in decreased expression of FEZF2 mRNA (PMID 27188386)
- [NOG protein co-treated with the compound co-treated with dorsomorphin co-treated with 4-(5-benzo(1,3)dioxol-5-yl-4-pyridin-2-yl-1H-imidazol-2-yl)benzamide] results in increased expression of FGB mRNA (PMID 27188386)
- [NOG protein co-treated with the compound co-treated with dorsomorphin co-treated with 4-(5-benzo(1,3)dioxol-5-yl-4-pyridin-2-yl-1H-imidazol-2-yl)benzamide] results in decreased expression of FGD4 mRNA (PMID 27188386)
- [NOG protein co-treated with the compound co-treated with dorsomorphin co-treated with 4-(5-benzo(1,3)dioxol-5-yl-4-pyridin-2-yl-1H-imidazol-2-yl)benzamide] results in increased expression of FGD5 mRNA (PMID 27188386)
- [NOG protein co-treated with the compound co-treated with dorsomorphin co-treated with 4-(5-benzo(1,3)dioxol-5-yl-4-pyridin-2-yl-1H-imidazol-2-yl)benzamide] results in increased expression of FGD6 mRNA (PMID 27188386)
- [NOG protein co-treated with the compound co-treated with dorsomorphin co-treated with 4-(5-benzo(1,3)dioxol-5-yl-4-pyridin-2-yl-1H-imidazol-2-yl)benzamide] results in decreased expression of FGF13-AS1 mRNA (PMID 27188386)
- [NOG protein co-treated with the compound co-treated with dorsomorphin co-treated with 4-(5-benzo(1,3)dioxol-5-yl-4-pyridin-2-yl-1H-imidazol-2-yl)benzamide] results in decreased expression of FGF14 mRNA (PMID 27188386)
- [NOG protein co-treated with the compound co-treated with dorsomorphin co-treated with 4-(5-benzo(1,3)dioxol-5-yl-4-pyridin-2-yl-1H-imidazol-2-yl)benzamide] results in decreased expression of FGF14-AS2 mRNA (PMID 27188386)
- [NOG protein co-treated with the compound co-treated with dorsomorphin co-treated with 4-(5-benzo(1,3)dioxol-5-yl-4-pyridin-2-yl-1H-imidazol-2-yl)benzamide] results in increased expression of FGF18 mRNA (PMID 27188386)
- [NOG protein co-treated with the compound co-treated with dorsomorphin co-treated with 4-(5-benzo(1,3)dioxol-5-yl-4-pyridin-2-yl-1H-imidazol-2-yl)benzamide] results in decreased expression of FGF8 mRNA (PMID 27188386)
- [NOG protein co-treated with the compound co-treated with dorsomorphin co-treated with 4-(5-benzo(1,3)dioxol-5-yl-4-pyridin-2-yl-1H-imidazol-2-yl)benzamide] results in decreased expression of FGF9 mRNA (PMID 27188386)
- [NOG protein co-treated with the compound co-treated with dorsomorphin co-treated with 4-(5-benzo(1,3)dioxol-5-yl-4-pyridin-2-yl-1H-imidazol-2-yl)benzamide] results in decreased expression of FGFR4 mRNA (PMID 27188386)
- [NOG protein co-treated with the compound co-treated with dorsomorphin co-treated with 4-(5-benzo(1,3)dioxol-5-yl-4-pyridin-2-yl-1H-imidazol-2-yl)benzamide] results in increased expression of FGG mRNA (PMID 27188386)
- [NOG protein co-treated with the compound co-treated with dorsomorphin co-treated with 4-(5-benzo(1,3)dioxol-5-yl-4-pyridin-2-yl-1H-imidazol-2-yl)benzamide] results in decreased expression of FHL1 mRNA (PMID 27188386)
- [NOG protein co-treated with the compound co-treated with dorsomorphin co-treated with 4-(5-benzo(1,3)dioxol-5-yl-4-pyridin-2-yl-1H-imidazol-2-yl)benzamide] results in decreased expression of FHOD3 mRNA (PMID 27188386)
- [NOG protein co-treated with the compound co-treated with dorsomorphin co-treated with 4-(5-benzo(1,3)dioxol-5-yl-4-pyridin-2-yl-1H-imidazol-2-yl)benzamide] results in increased expression of FIBIN mRNA (PMID 27188386)
- [NOG protein co-treated with the compound co-treated with dorsomorphin co-treated with 4-(5-benzo(1,3)dioxol-5-yl-4-pyridin-2-yl-1H-imidazol-2-yl)benzamide] results in decreased expression of FIGNL1 mRNA (PMID 27188386)
- [NOG protein co-treated with the compound co-treated with dorsomorphin co-treated with 4-(5-benzo(1,3)dioxol-5-yl-4-pyridin-2-yl-1H-imidazol-2-yl)benzamide] results in decreased expression of FILIP1 mRNA (PMID 27188386)
- [NOG protein co-treated with the compound co-treated with dorsomorphin co-treated with 4-(5-benzo(1,3)dioxol-5-yl-4-pyridin-2-yl-1H-imidazol-2-yl)benzamide] results in increased expression of FILIP1L mRNA (PMID 27188386)
- [NOG protein co-treated with the compound co-treated with dorsomorphin co-treated with 4-(5-benzo(1,3)dioxol-5-yl-4-pyridin-2-yl-1H-imidazol-2-yl)benzamide] results in decreased expression of FIP1L1 mRNA (PMID 27188386)
- [NOG protein co-treated with the compound co-treated with dorsomorphin co-treated with 4-(5-benzo(1,3)dioxol-5-yl-4-pyridin-2-yl-1H-imidazol-2-yl)benzamide] results in decreased expression of FJX1 mRNA (PMID 27188386)
- [NOG protein co-treated with the compound co-treated with dorsomorphin co-treated with 4-(5-benzo(1,3)dioxol-5-yl-4-pyridin-2-yl-1H-imidazol-2-yl)benzamide] results in increased expression of FKBP14 mRNA (PMID 27188386)
- [NOG protein co-treated with the compound co-treated with dorsomorphin co-treated with 4-(5-benzo(1,3)dioxol-5-yl-4-pyridin-2-yl-1H-imidazol-2-yl)benzamide] results in decreased expression of FKBP1B mRNA (PMID 27188386)
- [NOG protein co-treated with the compound co-treated with dorsomorphin co-treated with 4-(5-benzo(1,3)dioxol-5-yl-4-pyridin-2-yl-1H-imidazol-2-yl)benzamide] results in decreased expression of FKBP5 mRNA (PMID 27188386)
- [NOG protein co-treated with the compound co-treated with dorsomorphin co-treated with 4-(5-benzo(1,3)dioxol-5-yl-4-pyridin-2-yl-1H-imidazol-2-yl)benzamide] results in decreased expression of FLCN mRNA (PMID 27188386)
- [NOG protein co-treated with the compound co-treated with dorsomorphin co-treated with 4-(5-benzo(1,3)dioxol-5-yl-4-pyridin-2-yl-1H-imidazol-2-yl)benzamide] results in increased expression of FLI1 mRNA (PMID 27188386)
- [NOG protein co-treated with the compound co-treated with dorsomorphin co-treated with 4-(5-benzo(1,3)dioxol-5-yl-4-pyridin-2-yl-1H-imidazol-2-yl)benzamide] results in increased expression of FLNA mRNA (PMID 27188386)
- [NOG protein co-treated with the compound co-treated with dorsomorphin co-treated with 4-(5-benzo(1,3)dioxol-5-yl-4-pyridin-2-yl-1H-imidazol-2-yl)benzamide] results in increased expression of FLNB mRNA (PMID 27188386)
- [NOG protein co-treated with the compound co-treated with dorsomorphin co-treated with 4-(5-benzo(1,3)dioxol-5-yl-4-pyridin-2-yl-1H-imidazol-2-yl)benzamide] results in increased expression of FLNC mRNA (PMID 27188386)
- [NOG protein co-treated with the compound co-treated with dorsomorphin co-treated with 4-(5-benzo(1,3)dioxol-5-yl-4-pyridin-2-yl-1H-imidazol-2-yl)benzamide] results in increased expression of FLRT2 mRNA (PMID 27188386)
- [NOG protein co-treated with the compound co-treated with dorsomorphin co-treated with 4-(5-benzo(1,3)dioxol-5-yl-4-pyridin-2-yl-1H-imidazol-2-yl)benzamide] results in increased expression of FLT1 mRNA (PMID 27188386)
- [NOG protein co-treated with the compound co-treated with dorsomorphin co-treated with 4-(5-benzo(1,3)dioxol-5-yl-4-pyridin-2-yl-1H-imidazol-2-yl)benzamide] results in decreased expression of FLVCR1-DT mRNA (PMID 27188386)
- [NOG protein co-treated with the compound co-treated with dorsomorphin co-treated with 4-(5-benzo(1,3)dioxol-5-yl-4-pyridin-2-yl-1H-imidazol-2-yl)benzamide] results in increased expression of FN1 mRNA (PMID 27188386)
- [NOG protein co-treated with the compound co-treated with dorsomorphin co-treated with 4-(5-benzo(1,3)dioxol-5-yl-4-pyridin-2-yl-1H-imidazol-2-yl)benzamide] results in increased expression of FNBP1 mRNA (PMID 27188386)
- [NOG protein co-treated with the compound co-treated with dorsomorphin co-treated with 4-(5-benzo(1,3)dioxol-5-yl-4-pyridin-2-yl-1H-imidazol-2-yl)benzamide] results in increased expression of FNDC1 mRNA (PMID 27188386)
- [NOG protein co-treated with the compound co-treated with dorsomorphin co-treated with 4-(5-benzo(1,3)dioxol-5-yl-4-pyridin-2-yl-1H-imidazol-2-yl)benzamide] results in decreased expression of FNDC11 mRNA (PMID 27188386)
- [NOG protein co-treated with the compound co-treated with dorsomorphin co-treated with 4-(5-benzo(1,3)dioxol-5-yl-4-pyridin-2-yl-1H-imidazol-2-yl)benzamide] results in decreased expression of FNDC5 mRNA (PMID 27188386)
- [NOG protein co-treated with the compound co-treated with dorsomorphin co-treated with 4-(5-benzo(1,3)dioxol-5-yl-4-pyridin-2-yl-1H-imidazol-2-yl)benzamide] results in increased expression of FNIP1 mRNA (PMID 27188386)
- [NOG protein co-treated with the compound co-treated with dorsomorphin co-treated with 4-(5-benzo(1,3)dioxol-5-yl-4-pyridin-2-yl-1H-imidazol-2-yl)benzamide] results in increased expression of FOSL1 mRNA (PMID 27188386)
- [NOG protein co-treated with the compound co-treated with dorsomorphin co-treated with 4-(5-benzo(1,3)dioxol-5-yl-4-pyridin-2-yl-1H-imidazol-2-yl)benzamide] results in increased expression of FOSL2 mRNA (PMID 27188386)
- [NOG protein co-treated with the compound co-treated with dorsomorphin co-treated with 4-(5-benzo(1,3)dioxol-5-yl-4-pyridin-2-yl-1H-imidazol-2-yl)benzamide] results in increased expression of FOXA2 mRNA (PMID 27188386)
- [NOG protein co-treated with the compound co-treated with dorsomorphin co-treated with 4-(5-benzo(1,3)dioxol-5-yl-4-pyridin-2-yl-1H-imidazol-2-yl)benzamide] results in increased expression of FOXC2 mRNA (PMID 27188386)
- [NOG protein co-treated with the compound co-treated with dorsomorphin co-treated with 4-(5-benzo(1,3)dioxol-5-yl-4-pyridin-2-yl-1H-imidazol-2-yl)benzamide] results in decreased expression of FOXG1 mRNA (PMID 27188386)
- [NOG protein co-treated with the compound co-treated with dorsomorphin co-treated with 4-(5-benzo(1,3)dioxol-5-yl-4-pyridin-2-yl-1H-imidazol-2-yl)benzamide] results in decreased expression of FOXH1 mRNA (PMID 27188386)
- [NOG protein co-treated with the compound co-treated with dorsomorphin co-treated with 4-(5-benzo(1,3)dioxol-5-yl-4-pyridin-2-yl-1H-imidazol-2-yl)benzamide] results in increased expression of FOXL2 mRNA (PMID 27188386)
- [NOG protein co-treated with the compound co-treated with dorsomorphin co-treated with 4-(5-benzo(1,3)dioxol-5-yl-4-pyridin-2-yl-1H-imidazol-2-yl)benzamide] results in increased expression of FOXO1 mRNA (PMID 27188386)
- [NOG protein co-treated with the compound co-treated with dorsomorphin co-treated with 4-(5-benzo(1,3)dioxol-5-yl-4-pyridin-2-yl-1H-imidazol-2-yl)benzamide] results in decreased expression of FOXO6 mRNA (PMID 27188386)
- [NOG protein co-treated with the compound co-treated with dorsomorphin co-treated with 4-(5-benzo(1,3)dioxol-5-yl-4-pyridin-2-yl-1H-imidazol-2-yl)benzamide] results in increased expression of FOXP1 mRNA (PMID 27188386)
- [NOG protein co-treated with the compound co-treated with dorsomorphin co-treated with 4-(5-benzo(1,3)dioxol-5-yl-4-pyridin-2-yl-1H-imidazol-2-yl)benzamide] results in increased expression of FOXP2 mRNA (PMID 27188386)
- [NOG protein co-treated with the compound co-treated with dorsomorphin co-treated with 4-(5-benzo(1,3)dioxol-5-yl-4-pyridin-2-yl-1H-imidazol-2-yl)benzamide] results in increased expression of FRAS1 mRNA (PMID 27188386)
- [NOG protein co-treated with the compound co-treated with dorsomorphin co-treated with 4-(5-benzo(1,3)dioxol-5-yl-4-pyridin-2-yl-1H-imidazol-2-yl)benzamide] results in decreased expression of FRAT1 mRNA (PMID 27188386)
- [NOG protein co-treated with the compound co-treated with dorsomorphin co-treated with 4-(5-benzo(1,3)dioxol-5-yl-4-pyridin-2-yl-1H-imidazol-2-yl)benzamide] results in increased expression of FREM1 mRNA (PMID 27188386)
- [NOG protein co-treated with the compound co-treated with dorsomorphin co-treated with 4-(5-benzo(1,3)dioxol-5-yl-4-pyridin-2-yl-1H-imidazol-2-yl)benzamide] results in decreased expression of FRMD3 mRNA (PMID 27188386)
- [NOG protein co-treated with the compound co-treated with dorsomorphin co-treated with 4-(5-benzo(1,3)dioxol-5-yl-4-pyridin-2-yl-1H-imidazol-2-yl)benzamide] results in increased expression of FRMD4A mRNA (PMID 27188386)
- [NOG protein co-treated with the compound co-treated with dorsomorphin co-treated with 4-(5-benzo(1,3)dioxol-5-yl-4-pyridin-2-yl-1H-imidazol-2-yl)benzamide] results in decreased expression of FRMD5 mRNA (PMID 27188386)
- [NOG protein co-treated with the compound co-treated with dorsomorphin co-treated with 4-(5-benzo(1,3)dioxol-5-yl-4-pyridin-2-yl-1H-imidazol-2-yl)benzamide] results in increased expression of FRMD6 mRNA (PMID 27188386)

Compound: Phenylmercuric Acetate (MeSH D010662)
